Insulin signaling
Homo sapiens pathway, WikiPathways WP481
Classified as: insulin signaling pathway

Insulin signaling influences energy metabolism as well as growth. The presence of insulin signals the fed state, and this signal is passed via the AKT branch, which leads to the uptake of glucose from the blood. Other branches of the signal cascade lead to cell growth and differentiation.

Proteins on this pathway have targeted assays available via the CPTAC Assay Portal

Interactions (the order is not curated; it follows the arrows of the diagram):
1. IGF1R -> Insulin receptor substrates (SHC3, IRS1, IRS2, SHC1, IRS4, SHC2, GAB1)
2. Insulin receptor substrates (SHC3, IRS1, IRS2, SHC1, IRS4, SHC2, GAB1) -> Ras-MAPK signaling (RAC1, GRB2, SOS1, RAC2, RRAD, GRB14, SOS2, RAF1, HRAS, GRB10)
3. Insulin receptor substrates (SHC3, IRS1, IRS2, SHC1, IRS4, SHC2, GAB1) -> IRS1/2:PIK3 (PIK3CA) complex
4. Ras-MAPK signaling (RAC1, GRB2, SOS1, RAC2, RRAD, GRB14, SOS2, RAF1, HRAS, GRB10) -> MEK/MAP kinases (MINK1, MAP4K4, MAP3K2, MAPK12, MAP3K5, MAPK10, MAP3K3, MAP4K1, MAPK3, MAP2K7, MAPK13, MAP3K1, MAP4K3, MAP2K6, MAP3K8, MAP3K12, MAP2K4, MAPK7, MAPK14, MAP3K11, MAP3K7, MAPK11, MAPK9, MAPK6, MAP3K13, MAP2K3, MAPK4, MAP4K2, MAP2K5, MAP3K10, MAPK1, MAP2K1, MAP3K6, MAP3K4, MAP3K9, MAP4K5, MAP2K2, MAPK8, MAP3K14)
5. MEK/MAP kinases (MINK1, MAP4K4, MAP3K2, MAPK12, MAP3K5, MAPK10, MAP3K3, MAP4K1, MAPK3, MAP2K7, MAPK13, MAP3K1, MAP4K3, MAP2K6, MAP3K8, MAP3K12, MAP2K4, MAPK7, MAPK14, MAP3K11, MAP3K7, MAPK11, MAPK9, MAPK6, MAP3K13, MAP2K3, MAPK4, MAP4K2, MAP2K5, MAP3K10, MAPK1, MAP2K1, MAP3K6, MAP3K4, MAP3K9, MAP4K5, MAP2K2, MAPK8, MAP3K14) -> Cell growth differentiation
6. MEK/MAP kinases (MINK1, MAP4K4, MAP3K2, MAPK12, MAP3K5, MAPK10, MAP3K3, MAP4K1, MAPK3, MAP2K7, MAPK13, MAP3K1, MAP4K3, MAP2K6, MAP3K8, MAP3K12, MAP2K4, MAPK7, MAPK14, MAP3K11, MAP3K7, MAPK11, MAPK9, MAPK6, MAP3K13, MAP2K3, MAPK4, MAP4K2, MAP2K5, MAP3K10, MAPK1, MAP2K1, MAP3K6, MAP3K4, MAP3K9, MAP4K5, MAP2K2, MAPK8, MAP3K14) -> p90 Rsk kinases (RPS6KA4, RPS6KA3, RPS6KA6, RPS6KA5, RPS6KA1, RPS6KA2)
7. IRS1/2:PIK3 (PIK3CA) complex -> PDK/Akt signaling (GSK3B, AKT2, AKT1, SGKL (SGK3), SGK (SGK1), GSK3A, PDPK1, SGK2)
8. PDK/Akt signaling (GSK3B, AKT2, AKT1, SGKL (SGK3), SGK (SGK1), GSK3A, PDPK1, SGK2) -| Tor signaling (TSC2, TSC1)
9. PDK/Akt signaling (GSK3B, AKT2, AKT1, SGKL (SGK3), SGK (SGK1), GSK3A, PDPK1, SGK2) -> Vesicular trafficking (STXBP2, PSCD3 (CYTH3), KIF5B, EHD2, ARF6, RAB4A, CAP1, STXBP1, CRK, STXBP4, TBC1D4, APS (SH2B2), EHD1, SNX26 (ARHGAP33), STX4A, SNAP25, RHOQ, SNAP23, CBLB, STXBP3, CBL, FLOT2, CBLC, MYO1C, RHOJ, SORBS1, ARF1, RAPGEF1, VAMP2, FLOT1, KIF3A)
10. PDK/Akt signaling (GSK3B, AKT2, AKT1, SGKL (SGK3), SGK (SGK1), GSK3A, PDPK1, SGK2) -> Transcriptional regulators & immediate early genes (SRF, ELK1, FOXO1A, FOS, JUN, FOXO3A, EGR1)
11. Tor signaling (TSC2, TSC1) -| RHEB
12. RHEB -> FRAP1 (MTOR)
13. FRAP1 (MTOR) -| Insulin receptor substrates (SHC3, IRS1, IRS2, SHC1, IRS4, SHC2, GAB1)
14. FRAP1 (MTOR) -> p70 S6 kinases (RPS6KB2, RPS6KB1)
15. FRAP1 (MTOR) -> Translation regulation (EIF4EBP1, EIF4E)
16. Vesicular trafficking (STXBP2, PSCD3 (CYTH3), KIF5B, EHD2, ARF6, RAB4A, CAP1, STXBP1, CRK, STXBP4, TBC1D4, APS (SH2B2), EHD1, SNX26 (ARHGAP33), STX4A, SNAP25, RHOQ, SNAP23, CBLB, STXBP3, CBL, FLOT2, CBLC, MYO1C, RHOJ, SORBS1, ARF1, RAPGEF1, VAMP2, FLOT1, KIF3A) -> SLC2A4
17. PI 3-kinase isoforms (PIK3CD, PIK3C3, PIK3R3, PIK3R1, PIK3C2G, PIK3R2, PIK3CG, PIK3CB, PIK3R4, PIK3C2A, PIK3CA) -> IRS1/2:PIK3 (PIK3CA) complex
18. PTP (REG1A) -> INSR
19. INSR -> Insulin receptor substrates (SHC3, IRS1, IRS2, SHC1, IRS4, SHC2, GAB1)

Also drawn, without a connecting line: Metabolic regulation (GYG (GYG1), PFKM, GYS1, PFKL, GYS2, PPP1R3A, LIPE); Modulators of insulin action (PTPRF, IKBKB, SOCS3, PRKCH, PRKCD, PTEN, TRIB3, XBP1, PRKCB1, ENPP1, PRKCZ, PRKCQ, PRKAA2, PTPN1, MAPK8, INPPL1, INPP4A, PTPN11, SOCS1, PRKCI, PRKAA1, PRKCA); SLC2A1

Genes and proteins (160): STXBP2, PIK3CD, PIK3C3, CYTH3, PTPRF, RAC1, GSK3B, REG1A, MINK1, GRB2, SHC3, IRS1, SLC2A1, RPS6KA4, IKBKB, MAP4K4, SOCS3, PRKCH, KIF5B, EHD2, ARF6, GYG1, AKT2, SRF, MAP3K2, RAB4A, PRKCD, AKT1, CAP1, RHEB, PFKM, STXBP1, PIK3R3, MAPK12, PIK3R1, MAP3K5, IRS2, PIK3C2G, PIK3R2, MAPK10, MAP3K3, MAP4K1, MAPK3, RPS6KA3, PTEN, ELK1, SHC1, CRK, TRIB3, STXBP4, RPS6KA6, INSR, XBP1, FOXO1, EIF4EBP1, TBC1D4, PRKCB, MAP2K7, RPS6KB2, SOS1, RAC2, FOS, PIK3CG, RRAD, PIK3CA, IRS4, SGK3, SH2B2, MAPK13, GYS1, TSC2, PIK3CB, EHD1, MAP3K1, MAP4K3, ENPP1, MAP2K6, ARHGAP33, SLC2A4, MAP3K8, PFKL, TSC1, MAP3K12, RPS6KA5, STX4, IGF1R, PRKCZ, SNAP25, MAP2K4, GRB14, PRKCQ, RPS6KA1, MAPK7, RPS6KA2, MAPK14, RPS6KB1, RHOQ, MAP3K11, PRKAA2, SNAP23, PTPN1, MAPK8, INPPL1, CBLB, MAP3K7, STXBP3, INPP4A, SGK1, CBL, PIK3R4, MAPK11, MAPK9, PTPN11, GYS2, JUN, SOCS1, MAPK6, EIF4E, SHC2, FLOT2, CBLC, MYO1C, GAB1, RHOJ, GSK3A, PRKCI, PRKAA1, SORBS1, SOS2, MAP3K13, PPP1R3A, RAF1, ARF1, MTOR, PRKCA, LIPE, MAP2K3, MAPK4, MAP4K2, PDPK1, HRAS, RAPGEF1, FOXO3, MAP2K5, GRB10, EGR1, MAP3K10, VAMP2, PIK3C2A, MAPK1, FLOT1, MAP2K1, MAP3K6, SGK2, MAP3K4, MAP3K9, KIF3A, MAP4K5, MAP2K2, MAP3K14

Diagram labels: Glucose transport
Literature for components:
- PTP (REG1A): PMID 11282018
References:
- Bevan P (2001) Insulin signalling. J Cell Sci. PMID 11282018
- Saltiel AR et al. (2001) Insulin signalling and the regulation of glucose and lipid metabolism. Nature. PMID 11742412
- Quon MJ et al. (1991) A mathematical model and computer simulation study of insulin sensitive glucose transporter regulation. J Theor Biol. PMID 1890850